# Sarcosinemia
KEGG disease H02657
Category: Inherited metabolic disorder

Sarcosinemia is an autosomal recessive metabolic trait manifested by relatively high concentrations of sarcosine in blood and urine. Sarcosinemia has a varied phenotypic presentation. In rare cases, it is associated with neurodevelopmental and neurological abnormalities. Sarcosine is a key intermediate in 1-carbon metabolism. It has been reported that mutations in the SARDH gene are associated with sarcosinemia. SARDH encodes sarcosine dehydrogenase, a liver mitochondrial matrix enzyme that converts sarcosine into glycine.

## Genes
* SARDH (sarcosine dehydrogenase)

## Pathways
* Glycine, serine and threonine metabolism (hsa00260)

## Networks
* Glycine, serine and arginine metabolism (nt06033)
* Folate metabolism (nt06038)

## Classification
* Human diseases in ICD-11 classification > 05 Endocrine, nutritional or metabolic diseases > Metabolic disorders > Inborn errors of metabolism > 5C50  Inborn errors of amino acid or other organic acid metabolism
* Pathway-based classification of diseases > Amino acid metabolism > nt06033  Glycine, serine and arginine metabolism
* Pathway-based classification of diseases > Cofactor/vitamin metabolism > nt06038  Folate metabolism

## Cross-references
* ICD-11: 5C50.71
* MeSH: C537236
* OMIM: 268900

## References
* Bar-joseph I et al. Mutations in the sarcosine dehydrogenase gene in patients with sarcosinemia. Hum Genet 131:1805-10 (2012) doi:10.1007/s00439-012-1207-x
* Benarrosh A et al. A young adult with sarcosinemia. No benefit from long duration treatment with memantine. JIMD Rep 9:93-96 (2013) doi:10.1007/8904_2012_185
